Ortholog: cohesin loading factor subunit SCC4
KEGG ortholog K06673
Symbol: SCC4

Pathways:
- Cell cycle - yeast (map04111)

Functional classification:
- Chromosome > Eukaryotic Type > Sister chromatid cohesion proteins > Adherin complex

Genes in model organisms:
- Saccharomyces cerevisiae (budding yeast): SCC4

References:
- Ciosk R et al. Cohesin's binding to chromosomes depends on a separate complex consisting of Scc2 and Scc4 proteins. Mol Cell 5:243-54 (2000) doi:10.1016/S1097-2765(00)80420-7
